Organism: Shewanella sp MR-4
Source: RegPrecise 3
Regulator type: RNA regulatory element
Size: 4 genes in 1 operons
Method: comparative genomics reconstruction; positions are relative to the first gene's start codon

Regulated operons:
Operon leuA-leuB-leuC-leuD
  Element: TCGATAGATAGGCAA... at -111 (score 21.9)
  leuA (Shewmr4_3588): 2-isopropylmalate synthase (EC 2.3.3.13)
  leuB (Shewmr4_3587): 3-isopropylmalate dehydrogenase (EC 1.1.1.85)
  leuC (Shewmr4_3586): 3-isopropylmalate dehydratase large subunit (EC 4.2.1.33)
  leuD (Shewmr4_3585): 3-isopropylmalate dehydratase small subunit (EC 4.2.1.33)

Regulon: Leu_leader regulon
Biological process: Branched-chain amino acid biosynthesis
Regulator family: RF00512
Regulog: Leu_leader - Shewanellaceae
